Data on one enzyme class from the literature (BRENDA) (part 10 of 12)
Reaction: acetyl-CoA + a malonyl-[acyl-carrier protein] = an acetoacetyl-[acyl-carrier protein] + CoA + CO2

Cloning:
- codon optimized gene expressed in Lactococcus lactis CL112 (fabH knockout strain); Plasmodium falciparum [Du 2010]
- DNA and amino acid sequence determination and analysis, phylogenetic tree, expression as GST-fusion enzyme in Escherichia coli; Pisum sativum [Jones 2003]
- expressed in Escherichia coli BL21(DE3) cells; Streptomyces pactum, Streptomyces toxytricini, Escherichia coli, Acinetobacter baumannii [Abugrain 2017, Zhang 2019, Cao 2016, Lee 2018]
- expressed in Escherichia coli K-12 MG1655; Escherichia coli [Mueller 2012]
- expressed in Escherichia coli strains DH10B (native enzyme) and BL21(DE3) (selenomethionine-substituted enzyme); Escherichia coli [Zhou 2017]
- expressed in Lactococcus lactis CL112 (fabH knockout strain); Lactococcus lactis [Du 2010]
- expressed in Ralstonia solanacearum fabH mutant RsmH; Staphylococcus aureus, Streptomyces coelicolor, Ralstonia solanacearum, Xanthomonas oryzae pv. oryzae, Escherichia coli, Bacillus subtilis [Yu 2016]
- expression in Streptomyces lividans; Streptomyces peucetius [Bao 1999]
- expression of His-tagged wild-type and mutant enzymes in Escherichia coli strain BL21(DE3); Cuphea wrightii [Abbadi 2000a, Abbadi 2000b]
- expression of mutant F87T in Arabidopsis thaliana plastids; Escherichia coli [Matsumoto 2009]
- expression of N-terminally His2-tagged enzyme in Escherichia coli; Staphylococcus aureus [Qiu 2005]
- expression of selenomethionine-labeled enzyme in strain BL21(DE3); Escherichia coli [Khandekar 2000]
- expression of the enzyme in transgenic Nicotiana tabacum using the Agrobacterium tumefaciens transfection system; Spinacia oleracea [Dehesh 2001]
- expression of the His-tagged enzyme in strain BL21(DE3); Escherichia coli [Heath 1996]
- expression of the native and the selenomethionine-labeled enzyme in Escherichia coli strain DH10B; Escherichia coli [Li 2009]
- expression of wild-type and mutant enzymes in strain JM109, coexpression with gene phaC from Aeromonas caviae and gene phaC1 from Pseudomonas sp. strain 61-3; Escherichia coli [Nomura 2004]
- gene fabH is transcribed in a gene cluster to produce a leaderless mRNA transcript, transcription analysis, genetic organization, overview; Streptomyces coelicolor [Revill 2001]
- gene fabH or Xoo4209, expression of the His-tagged enzyme in Escherichia coli strain BL21(DE3); Xanthomonas oryzae pv. oryzae [Huynh 2009]
- gene fabH, DNA and amino acid sequence determination and analysis, expression in Escherichia coli; Lactiplantibacillus plantarum [Kiatpapan 2001]
- gene fabH, expression in Escherichia coli strain BL21(DE3); Escherichia coli K-12 [Lee 2009a, Lee 2009b]
- gene fabH, expression of His-tagged enzyme containing a thrombin cleavage site in strain BL21(DE3); Streptococcus pneumoniae [Khandekar 2001]
- gene fabH, expression of His-tagged wild-type and mutant enzymes in strain BL21(DE3); Escherichia coli [Davies 2000]
- gene fabH, gene is located on the chromosome, DNA and amino acid sequence determination and analysis, functional complementation of enzyme-defective fabH1 mutant strain CDM5, expression in strain JT2038 alters the endogenous fatty acid composition; Escherichia coli K-12 [Tsay 1992]
- gene fabH, overexpression of His-tagged enzyme in Mycobacterium bovis strain BCG; Mycobacterium tuberculosis [Choi 2000b]
- gene fabH, overexpression of His-tagged wild-type and mutant FabHs in Mycobacterium bovis strain BCG; Mycobacterium tuberculosis [Veyron-Churlet 2009]
- gene fabH, overexpression of N-terminal His-tagged enzyme in Escherichia coli strain BL21(DE3); Staphylococcus aureus [He 2002]
- gene fabH, overexpression of N-terminally His6-tagged FabH in Escherichia coli strain BL21(DE3); Francisella tularensis subsp. holarctica [Wen 2009]
- gene fabH, overexpression of the His-tagged in Escherichia coli; Streptomyces glaucescens [Han 1998]
- gene fabH, recombinant expression of His-tagged enzyme in Escherichia coli strain BL21(DE3); Synechococcus sp. [Kuo 2014]
- gene fabH, recombinant expression of N-terminally His6-tagged enzyme with a TEV protease cleavage site in Escherichia coli strain BL21(DE3) pLysS; Yersinia pestis [Nanson 2015]
- gene fabH, recombinant His-tagged enzyme expression in Escherichia coli strain BL21(DE3); Escherichia coli [Li 2014]
- genes fabH1 and fabH2, expression of His-tagged enzymes in Escherichia coli strain BL21(DE3); Bacillus subtilis [Choi 2000a]
- His-tagged protein expressed in Escherichia coli BL21(DE3); Micrococcus luteus, Escherichia coli [Pereira 2012, Zhang 2011, Li 2012]
- isozyme KAS3a, DNA and amino acid sequence analysis, expression of KAS3a in Escherichia coli strain K27; Perilla frutescens [Hwang 2000]
- isozyme KAS3b, DNA and amino acid sequence analysis, expression of KAS3b in Escherichia coli strain K27; Perilla frutescens [Hwang 2000]
- isozymes KAS III-1 and KAS III-2, DNA and amino acid sequence determination and analysis, seed-specific expression of the isozymes in transgenic Nicotiana tabacum, Brassica napus, and Arabidopsis thaliana using a napin gene promoter and the Agrobacterium tumefaciens transfection system; Cuphea hookeriana [Dehesh 2001]
- overexpressed in E. coli DH10B cells using the pET30 vector, selenomethionine-substituted protein expressed in Escherichia coli BL21(DE3); Escherichia coli [Li 2011b]
- overexpressed in Escherichia coli DH10B cells using the pET30 vector, selenomethionine-substituted protein expressed in Escherichia coli BL21(DE3); Escherichia coli [Yang 2012, Li 2011a]
- overexpression in strain JM101 inhibits bacterial cell growth and alters the membrane fatty acid composition, overexpression of the chimeric enzyme possessing a transit peptide in Brassica napus seeds and cotyledons via Agrobacterium transfection; Escherichia coli [Verwoert 1995]
- overexpression of His-tagged wild-type and mutant enzymes in strain C41(DE3); Mycobacterium tuberculosis [Brown 2005]
- plastid targeting sequence (first 59 residues) replaced by a His-tag, expressed in Escherichia coli XL1-Blue; Helianthus annuus [Gonzalez-Mellado 2010]
- seed-specific expression of the isozymes in transgenic Nicotiana tabacum, Brassica napus, and Arabidopsis thaliana using a napin gene promoter and the Agrobacterium tumefaciens transfection system; Brassica napus [Dehesh 2001]
- subcloning in Escherichia coli strain TG-2, expression of His-tagged wild-type and mutant enzymes in Escherichia coli strain BL21(DE3); Streptomyces glaucescens [Smirnova 2001]

Purification:
- 3500fold to homogeneity from leaves in an eight-step procedure including ACP affinity chromatography; Spinacia oleracea [Clough 1992]
- immobilized metal ion affinity chromatography; Micrococcus luteus [Pereira 2012]
- immobilized metal ion affinity chromatography (Ni2+); Escherichia coli, Helianthus annuus [Zhang 2011, Li 2012, Gonzalez-Mellado 2010]
- native enzyme 147fold from leaves by ammonium sulfate fractionation, ion exchange chromatography, hydrophobic interaction chromatography on a butyl resin, and affinity chromatography, recombinant GST-fusion enzyme from Escherichia coli by glutathione affinity chromatography, GST is cleaved off by thrombin; Pisum sativum [Jones 2003]
- Ni-NTA column chromatography; Streptomyces pactum, Streptomyces toxytricini [Abugrain 2017, Zhang 2019]
- Q-Sepharose, MonoQ, and hydroxyapatite column chromatographies (native enzyme) or Ni-NTA agarose column chromatography (selenomethionine-substituted enzyme); Escherichia coli [Zhou 2017]
- recombinant enzyme from strain JT2038 by ammonium sulfate fractionation, gel filtration, and affinity chromatography; Escherichia coli K-12 [Tsay 1992]
- recombinant enzyme from Streptomyces lividans by ammonium sulfate fractionation, gel filtration, ion exchange and hydrophobic interaction chromatography; Streptomyces peucetius [Bao 1999]
- recombinant His-tagged enzyme from Escherichia coli strain BL21(DE3) by nickel affinity and anion exchange chromatography; Xanthomonas oryzae pv. oryzae [Huynh 2009]
- recombinant His-tagged enzyme from Escherichia coli strain BL21(DE3) by nickel affinity chromatography; Streptomyces glaucescens [Han 1998]
- recombinant His-tagged enzyme from Escherichia coli strain BL21(DE3) by nickel affinity chromatography and anion exchange chromatography, followed by ultrafiltration; Synechococcus sp. [Kuo 2014]
- recombinant His-tagged enzyme from Escherichia coli strain BL21(DE3) by nickel affinity chromatography and dialysis; Escherichia coli [Li 2014]
- recombinant His-tagged enzyme from Escherichia coli strain BL21(DE3) by nickel affinity chromatography and gel filtration; Staphylococcus aureus [He 2002]
- recombinant His-tagged enzyme from Mycobacterium bovis strain BCG; Mycobacterium tuberculosis [Choi 2000b]
- recombinant His-tagged enzyme from strain BL21(DE3); Escherichia coli [Heath 1996]
- recombinant His-tagged enzyme from strain BL21(DE3) by nickel affinity chromatography and gel filtration, the tag is cleaved off by thrombin; Streptococcus pneumoniae [Khandekar 2001]
- recombinant His-tagged wild-type and mutant enzymes from Escherichia coli strain BL21(DE3); Cuphea wrightii [Abbadi 2000a]
- recombinant His-tagged wild-type and mutant enzymes from Escherichia coli strain BL21(DE3) by nickel affinity chromatography; Streptomyces glaucescens, Cuphea wrightii [Smirnova 2001, Abbadi 2000b]
- recombinant His-tagged wild-type and mutant enzymes from strain BL21(DE3); Escherichia coli [Davies 2000]
- recombinant His-tagged wild-type and mutant enzymes from strain C41(DE3) by nickel affinity chromatography; Mycobacterium tuberculosis [Brown 2005]
- recombinant His-tagged wild-type and mutant FabHs from Mycobacterium bovis strain BCG by nickel affinity chromatography; Mycobacterium tuberculosis [Veyron-Churlet 2009]
- recombinant His2-tagged enzyme from Escherichia coli by nickel and Blue Sepharose affinity chromatography, and gel filtration; Staphylococcus aureus [Qiu 2005]
- recombinant N-terminally His6-tagged enzyme from Escherichia coli strain BL21(DE3) pLysS by nickel affinty chromatography, tag cleavage by TEV protease, gel filtration, and ultrafiltration to over 90% purity; Yersinia pestis [Nanson 2015]
- recombinant N-terminally His6-tagged FabH from Escherichia coli strain BL21(DE3) by nickel affinity chromatography; Francisella tularensis subsp. holarctica [Wen 2009]
- recombinant native and selenomethionine-labeled enzyme from Escherichia coli strain DH10B to homogeneity by two different steps of anion exchange and a step of hydroxyapatite chromatography; Escherichia coli [Li 2009]
- recombinant selenomethionine-labeled enzyme by ion exchange, hydroxylapatite, and affinity chromatography, and gel filtration; Escherichia coli [Khandekar 2000]
- Sepharose column chromatography; Acinetobacter baumannii [Lee 2018]
- to homogeneity in three chromatographic steps (Q-Sepharose, MonoQ, and hydroxyapatite); Escherichia coli [Li 2011a]
- to homogeneity in three chromatographic steps (Q-Sepharose, MonoQ, and hydroxyapatite), immobilized metal ion affinity chromatography (Ni2+); Escherichia coli [Yang 2012, Li 2011b]
- truncated construct encoding residue 50 - 371; Plasmodium falciparum [Du 2010]

Application:
- biofuel production (the enzyme is interesting in order to develop engineered high oil-yielding microalgal strains for biofuel production); Chlorella variabilis [Misra 2013]
- drug development (FabH is a particularly attractive target for design of antibacterial agents since it is central to the initiation of fatty acid biosynthesis and is highly conserved among Gram positive and negative bacteria); Escherichia coli [BRENDA reference 702601]
- drug development (FabH is an attractive target for the development of antibacterial agents); Escherichia coli [Li 2009]
- drug development (beta-ketoacyl-ACP-synthase III (FabH or KAS III) has become an attractive target for the development of antibacterial agents which can overcome the multidrug resistance); Streptococcus gordonii [Shamim 2015]
- drug development (the enzyme is a potential target for anti-infection drug discovery, the dimer interface in FabH is potentially a viable target for designing another class of inhibitors); Escherichia coli [Ramamoorthy 2013]
- drug development (the enzyme is a promising target for the development of therapeutic agents); Staphylococcus aureus, Escherichia coli, Pseudomonas aeruginosa, Bacillus subtilis, Yersinia pestis [Song 2014, Nanson 2015]
- drug development (the enzyme is a target for antiparasite inhibitors); Plasmodium falciparum [Lee 2009c]
- drug development (the enzyme is a target for inhibitor development); Mycobacterium tuberculosis [Al-Balas 2009]
- drug development (the enzyme represents a target for structure-based design of antimycobacterial agents); Mycobacterium tuberculosis [Scarsdale 2001]
- drug development (the highly conserved enzyme is an attractive target for antimicrobial inhibitor design); Enterococcus faecalis [Nie 2005]
- medicine (the enzyme is a target of antibacterial treatment of the pathogen Staphylococcus aureus); Staphylococcus aureus [He 2002]
- pharmacology (the enzyme is a target for design and development of antibacterial drugs against pathogenic bacteria); Streptococcus pneumoniae [Khandekar 2001]
- pharmacology (the enzyme is a target for development of antibiotics); Escherichia coli [Janson 2000, Qiu 1999]
- pharmacology (the enzyme is a target for development of inhibitors for treatment of the multi-drug resistant pathogen Staphylococcus aureus); Staphylococcus aureus [He 2002]
- synthesis (the recombinant enzyme is useful for production of fatty acids by directed biosynthesis profiting of the flexible substrate specificity for acyl-CoAs of the enzyme, overview); Streptomyces glaucescens [Han 1998]

Enzyme: EC 2.3.1.180: beta-ketoacyl-[acyl-carrier-protein] synthase III.
Names used:
- 3-ketoacyl ACP synthase III; Staphylococcus aureus, Streptomyces coelicolor, Ralstonia solanacearum, Xanthomonas oryzae pv. oryzae, Escherichia coli, Bacillus subtilis [Yu 2016]
- 3-ketoacyl acyl carrier protein synthase III; Staphylococcus aureus, Escherichia coli, Streptomyces coelicolor [He 2004, Li 2005]
- 3-ketoacyl carrier protein synthase III; Spinacia oleracea [Clough 1992]
- 3-ketoacyl-(acyl carrier protein) synthase IIIA; Perilla frutescens [Hwang 2000]
- 3-ketoacyl-(acyl carrier protein) synthase IIIB; Perilla frutescens [Hwang 2000]
- 3-ketoacyl-ACP synthase III; Escherichia coli, Cuphea wrightii, Arabidopsis thaliana, Pseudomonas putida, Streptomyces coelicolor, Streptomyces griseus, Streptomyces peucetius, Streptomyces albus, Streptomyces viridochromogenes, Streptomyces antibioticus, Pseudomonas chlororaphis subsp. aurantiaca, Micromonospora echinospora, Corallococcus coralloides, Streptomyces tendae, Streptomyces toxytricini, Streptomyces galilaeus, Micromonospora carbonacea, Pseudomonas aeruginosa, Streptomyces sp. MA347, Streptomyces nodosus subsp. asukaensis, Streptomyces sp. KCTC 11604BP, Streptomyces sp. SN-593, Myxococcus fulvus, Streptomyces sp. 88-682, Micromonospora maris, Streptomyces sp. NRRL 11266, Actinomadura kijaniata, Streptomyces sp. CL190, Polymorphospora rubra, Streptomyces sp. SF2575, Streptomyces pactum, Dactylosporangium aurantiacum subsp. hamdenensis, Actinoplanes deccanensis, Streptomyces sp. NRRL 12068, Streptomyces sp. A2991200, Streptomyces sp. CM020, Streptomyces roseofulvus, Streptomyces griseoruber [Nomura 2004, Abbadi 2000b, Matsumoto 2009, Mueller 2012, Nofiani 2019]
- 3-ketoacyl-acyl carrier protein synthase III; Escherichia coli, Arabidopsis thaliana [Verwoert 1995, Matsumoto 2009]
- 3-ketoacyl-acyl-carrier protein synthase III; Nicotiana tabacum, Brassica napus, Cuphea hookeriana, Spinacia oleracea [Dehesh 2001]
- 3-oxoacyl-[acyl-carrier-protein] synthase III; Cuphea wrightii [Abbadi 2000a]
- 3-oxoacyl-ACP synthase III; Pseudomonas putida, Streptomyces coelicolor, Streptomyces griseus, Streptomyces peucetius, Streptomyces albus, Streptomyces viridochromogenes, Streptomyces antibioticus, Pseudomonas chlororaphis subsp. aurantiaca, Micromonospora echinospora, Corallococcus coralloides, Streptomyces tendae, Streptomyces toxytricini, Escherichia coli, Streptomyces galilaeus, Micromonospora carbonacea, Pseudomonas aeruginosa, Streptomyces sp. MA347, Streptomyces nodosus subsp. asukaensis, Streptomyces sp. KCTC 11604BP, Streptomyces sp. SN-593, Myxococcus fulvus, Streptomyces sp. 88-682, Micromonospora maris, Streptomyces sp. NRRL 11266, Actinomadura kijaniata, Streptomyces sp. CL190, Polymorphospora rubra, Streptomyces sp. SF2575, Streptomyces pactum, Dactylosporangium aurantiacum subsp. hamdenensis, Actinoplanes deccanensis, Streptomyces sp. NRRL 12068, Streptomyces sp. A2991200, Streptomyces sp. CM020, Streptomyces roseofulvus, Streptomyces griseoruber [Nofiani 2019]
- 3-oxoacyl-acyl carrier protein synthase III; Francisella tularensis subsp. holarctica [Wen 2009]
- [acyl-carrier-protein] synthase III; Escherichia coli [Heath 1996]
- AbyA1; Micromonospora maris [Nofiani 2019]
- acetoacetyl-ACP synthase; Escherichia coli, Lactococcus lactis ssp. lactis, Escherichia coli K-12 [Lai 2003, Tsay 1992]
- acetyl-CoA:ACP transacylase; Escherichia coli K-12 [Tsay 1992]
- ACO synthase III; Streptomyces glaucescens [Smirnova 2001]
- ACP synthase III; Staphylococcus aureus, Escherichia coli, Cuphea wrightii, Escherichia coli K-12, Nicotiana tabacum, Brassica napus, Cuphea hookeriana, Spinacia oleracea, Pisum sativum [He 2002, Janson 2000, Khandekar 2000, Abbadi 2000a, Tsay 1992, Dehesh 2001, Jones 2003, BRENDA reference 702601]
- AknE2; Streptomyces galilaeus [Nofiani 2019]
- AlnI; Streptomyces sp. CM020 [Nofiani 2019]
- AsuC3; Streptomyces nodosus subsp. asukaensis [Nofiani 2019]
- AsuC4; Streptomyces nodosus subsp. asukaensis [Nofiani 2019]
- AviN; Streptomyces viridochromogenes [Nofiani 2019]
- BenQ; Streptomyces sp. A2991200 [Nofiani 2019]
- beta-ketoacyl (acyl carrier protein) synthase III; Mycobacterium tuberculosis [Choi 2000b]
- beta-ketoacyl acyl carrier protein synthase III; Streptomyces coelicolor, Mycobacterium tuberculosis [Revill 2001, Sachdeva 2008c]
- beta-ketoacyl acyl-carrier protein synthase III; Enterococcus faecalis [Jeong 2007]
- beta-ketoacyl-(ACP) synthase III; Staphylococcus aureus, Escherichia coli, Pseudomonas aeruginosa, Bacillus subtilis [Song 2014]
- beta-ketoacyl-(acyl-carrier-protein) synthase III; Escherichia coli [Cheng 2013]
- beta-ketoacyl-[acyl-carrier protein (ACP)] synthase III; Staphylococcus aureus [Wang 2007]
- beta-ketoacyl-[acyl-carrier-protein] synthase III; Streptomyces glaucescens, Mycobacterium tuberculosis [Han 1998, Patil 2016]
- beta-ketoacyl-ACP III; Mycobacterium tuberculosis [Choi 2000b]
- beta-ketoacyl-ACP synthase; Mycobacterium tuberculosis, Shewanella oneidensis [Al-Balas 2009, Meng 2018]

References:
[Clough 1992] Clough, R.; Matthis, A.L.; Barnum, S.R.; Jaworski, J.G. Purification and characterization of 3-ketoacyl-acyl carrier protein synthase III from spinach. A condensing enzyme utilizing acetyl-coenzyme A to initiate fatty acid synthesis (1992), J. Biol. Chem., 267, 20992-20998.
[Verwoert 1995] Verwoert, I.I.G.S.; van der Linden, K.H.; Walsh, M.C.; Nijkamp, H.J.J.; Stuitje, A.R. Modification of Brassica napus seed oil by expression of the Escherichia coli fabH gene, encoding 3-ketoacyl-acyl carrier protein synthase III (1995), Plant Mol. Biol., 27, 875-886.
[Han 1998] Han, L.; Lobo, S.; Reynolds, K.A. Characterization of beta-ketoacyl-acyl carrier protein synthase III from Streptomyces glaucescens and its role in initiation of fatty acid biosynthesis (1998), J. Bacteriol., 180, 4481-4486.
[Bao 1999] Bao, W.; Sheldon, P.J.; Hutchinson, C.R. Purification and properties of the Streptomyces peucetius DpsC beta-ketoacyl:acyl carrier protein synthase III that specifies the propionate-starter unit for type II polyketide biosynthesis (1999), Biochemistry, 38, 9752-9757.
[Choi 2000a] Choi, K.H.; Heath, R.J.; Rock, C.O. beta-ketoacyl-acyl carrier protein synthase III (FabH) is a determining factor in branched-chain fatty acid biosynthesis (2000), J. Bacteriol., 182, 365-370.
[Smirnova 2001] Smirnova, N.; Reynolds, K.A. Engineered fatty acid biosynthesis in Streptomyces by altered catalytic function of beta-ketoacyl-acyl carrier protein synthase III (2001), J. Bacteriol., 183, 2335-2342.
[Khandekar 2001] Khandekar, S.S.; Gentry, D.R.; Van Aller, G.S.; Warren, P.; Xiang, H.; Silverman, C.; Doyle, M.L.; Chambers, P.A.; Konstantinidis, A.K.; Brandt, M.; Daines, R.A.; Lonsdale, J.T. Identification, substrate specificity, and inhibition of the Streptococcus pneumoniae beta-ketoacyl-acyl carrier protein synthase III (FabH) (2001), J. Biol. Chem., 276, 30024-30030.
[He 2002] He, X.; Reynolds, K.A. Purification, characterization, and identification of novel inhibitors of the beta-ketoacyl-acyl carrier protein synthase III (FabH) from Staphylococcus aureus (2002), Antimicrob. Agents Chemother., 46, 1310-1318.
[Lai 2003] Lai, C.Y.; Cronan, J.E. beta-Ketoacyl-acyl carrier protein synthase III (FabH) is essential for bacterial fatty acid synthesis (2003), J. Biol. Chem., 278, 51494-51503.
[Brown 2005] Brown, A.K.; Sridharan, S.; Kremer, L.; Lindenberg, S.; Dover, L.G.; Sacchettini, J.C.; Besra, G.S. Probing the mechanism of the Mycobacterium tuberculosis beta-ketoacyl-ACP synthase III mtFabH: Factors influencing catalysis and substrate specificity (2005), J. Biol. Chem., 280, 32539-32547.
[Qiu 2005] Qiu, X.; Choudhry, A.E.; Janson, C.A.; Grooms, M.; Daines, R.A.; Lonsdale, J.T.; Khandekar, S.S. Crystal structure and substrate specificity of the beta-ketoacyl-acyl carrier protein synthase III (FabH) from Staphylococcus aureus (2005), Protein Sci., 14, 2087-2094.
[Janson 2000] Janson, C.A.; Konstantinidis, A.K.; Lonsdale, J.T.; Qiu, X. Crystallization of Escherichia coli beta-ketoacyl-ACP synthase III and the use of a dry flash-cooling technique for data collection (2000), Acta Crystallogr. Sect. D, 56, 747-748.
[He 2004] He, X.; Reeve, A.M.; Desai, U.R.; Kellogg, G.E.; Reynolds, K.A. 1,2-dithiole-3-ones as potent inhibitors of the bacterial 3-ketoacyl acyl carrier protein synthase III (FabH) (2004), Antimicrob. Agents Chemother., 48, 3093-3102.
[Kiatpapan 2001] Kiatpapan, P.; Kobayashi, H.; Sakaguchi, M.; Ono, H.; Yamashita, M.; Kaneko, Y.; Murooka, Y. Molecular characterization of Lactobacillus plantarum genes for beta-ketoacyl-acyl carrier protein synthase III (fabH) and acetyl coenzyme A carboxylase (accBCDA), which are essential for fatty acid biosynthesis (2001), Appl. Environ. Microbiol., 67, 426-433.
[Nomura 2004] Nomura, C.T.; Taguchi, K.; Taguchi, S.; Doi, Y. Coexpression of genetically engineered 3-ketoacyl-ACP synthase III (fabH) and polyhydroxyalkanoate synthase (phaC) genes leads to short-chain-length-medium-chain-length polyhydroxyalkanoate copolymer production from glucose in Escherichia coli JM109 (2004), Appl. Environ. Microbiol., 70, 999-1007.
[Khandekar 2000] Khandekar, S.S.; Konstantinidis, A.K.; Silverman, C.; Janson, C.A.; McNulty, D.E.; Nwagwu, S.; Van Aller, G.S.; Doyle, M.L.; Kane, J.F.; Qiu, X.; Lonsdale, J. Expression, purification, and crystallization of the Escherichia coli selenomethionyl beta-ketoacyl-acyl carrier protein synthase III (2000), Biochem. Biophys. Res. Commun., 270, 100-107.
[Abbadi 2000a] Abbadi, A.; Brummel, M.; Schutt, B.S.; Slabaugh, M.B.; Schuch, R.; Spener, F. Reaction mechanism of recombinant 3-oxoacyl-(acyl-carrier-protein) synthase III from Cuphea wrightii embryo, a fatty acid synthase type II condensing enzyme (2000), Biochem. J., 345, 153-160.
[Revill 2001] Revill, W.P.; Bibb, M.J.; Scheu, A.K.; Kieser, H.J.; Hopwood, D.A. beta-Ketoacyl acyl carrier protein synthase III (FabH) is essential for fatty acid biosynthesis in Streptomyces coelicolor A3(2) (2001), J. Bacteriol., 183, 3526-3530.
[Li 2005] Li, Y.; Florova, G.; Reynolds, K.A. Alteration of the fatty acid profile of Streptomyces coelicolor by replacement of the initiation enzyme 3-ketoacyl acyl carrier protein synthase III (FabH) (2005), J. Bacteriol., 187, 3795-3799.
[Tsay 1992] Tsay, J.T.; Oh, W.; Larson, T.J.; Jackowski, S.; Rock, C.O. Isolation and characterization of the beta-ketoacyl-acyl carrier protein synthase III gene (fabH) from Escherichia coli K-12 (1992), J. Biol. Chem., 267, 6807-6814.
[Heath 1996] Heath, R.J.; Rock, C.O. Inhibition of beta-ketoacyl-acyl carrier protein synthase III (FabH) by acyl-acyl carrier protein in Escherichia coli (1996), J. Biol. Chem., 271, 10996-11000.
[Qiu 1999] Qiu, X.; Janson, C.A.; Konstantinidis, A.K.; Nwagwu, S.; Silverman, C.; Smith, W.W.; Khandekar, S.; Lonsdale, J.; Abdel-Meguid, S.S. Crystal structure of beta-ketoacyl-acyl carrier protein synthase III. A key condensing enzyme in bacterial fatty acid biosynthesis (1999), J. Biol. Chem., 274, 36465-36471.
[Choi 2000b] Choi, K.H.; Kremer, L.; Besra, G.S.; Rock, C.O. Identification and substrate specificity of beta-ketoacyl (acyl carrier protein) synthase III (mtFabH) from Mycobacterium tuberculosis (2000), J. Biol. Chem., 275, 28201-28207.
[Scarsdale 2001] Scarsdale, J.N.; Kazanina, G.; He, X.; Reynolds, K.A.; Wright, H.T. Crystal structure of the Mycobacterium tuberculosis beta-ketoacyl-acyl carrier protein synthase III (2001), J. Biol. Chem., 276, 20516-20522.
[Nie 2005] Nie, Z.; Perretta, C.; Lu, J.; Su, Y.; Margosiak, S.; Gajiwala, K.S.; Cortez, J.; Nikulin, V.; Yager, K.M.; Appelt, K.; Chu, S. Structure-based design, synthesis, and study of potent inhibitors of beta-ketoacyl-acyl carrier protein synthase III as potential antimicrobial agents (2005), J. Med. Chem., 48, 1596-1609.
[Hwang 2000] Hwang, S.K.; Hwang, Y.S. Molecular cloning and functional expression of Perilla frutescens 3-ketoacyl-(acyl carrier protein) synthase III (2000), Mol. Cells, 10, 375-381.
[Abbadi 2000b] Abbadi, A.; Brummel, M.; Spener, F. Knockout of the regulatory site of 3-ketoacyl-ACP synthase III enhances short- and medium-chain acyl-ACP synthesis (2000), Plant J., 24, 1-9.
[Dehesh 2001] Dehesh, K.; Tai, H.; Edwards, P.; Byrne, J.; Jaworski, J.G. Overexpression of 3-ketoacyl-acyl-carrier protein synthase IIIs in plants reduces the rate of lipid synthesis (2001), Plant Physiol., 125, 1103-1114.
[Jones 2003] Jones, A.L.; Gane, A.M.; Herbert, D.; Willey, D.L.; Rutter, A.J.; Kille, P.; Dancer, J.E.; Harwood, J.L. beta-Ketoacyl-acyl carrier protein synthase III from pea (Pisum sativum L.): properties, inhibition by a novel thiolactomycin analogue and isolation of a cDNA clone encoding the enzyme (2003), Planta, 216, 752-761.
[Davies 2000] Davies, C.; Heath, R.J.; White, S.W.; Rock, C.O. The 1.8 A crystal structure and active-site architecture of beta-ketoacyl-acyl carrier protein synthase III (FabH) from Escherichia coli (2000), Structure, 8, 185-195.
[Wang 2007] Wang, J.; Kodali, S.; Lee, S.H.; Galgoci, A.; Painter, R.; Dorso, K.; Racine, F.; Motyl, M.; Hernandez, L.; Tinney, E.; Colletti, S.L.; Herath, K.; Cummings, R.; Salazar, O.; Gonzalez, I.; Basilio, A.; Vicente, F.; Genilloud, O.; Pelaez, F.; Jayasuriya, H.; Young, K.; Cully, D.F.; Singh, S.B. Discovery of platencin, a dual FabF and FabH inhibitor with in vivo antibiotic properties (2007), Proc. Natl. Acad. Sci. USA, 104, 7612-7616.
[Jeong 2007] Jeong, K.; Lee, J.; Kim, Y. Homology modeling and docking study of beta-ketoacyl acyl carrier protein synthase III from Enterococcus faecalis (2007), Bull. Korean Chem. Soc., 28, 1335-1340.
[Sachdeva 2008c] Sachdeva, S.; Reynolds, K.A. Mycobacterium tuberculosis beta-ketoacyl acyl carrier protein synthase III (mtFabH) assay: principles and method (2008), Methods Mol. Med., 142, 205-213.
[Huynh 2009] Huynh, K.H.; Natarajan, S.; Song, N.H.; Ngo, P.T.; Ahn, Y.J.; Kim, J.G.; Lee, B.M.; Eo, Y.D.; Kang, L.W. Cloning, expression, crystallization and preliminary X-ray crystallographic analysis of beta-ketoacyl-ACP synthase III (FabH) from Xanthomonas oryzae pv. oryzae (2009), Acta Crystallogr. Sect. F, 65, 460-462.
[Matsumoto 2009] Matsumoto, K.; Murata, T.; Nagao, R.; Nomura, C.T.; Arai, S.; Arai, Y.; Takase, K.; Nakashita, H.; Taguchi, S.; Shimada, H. Production of short-chain-length/medium-chain-length polyhydroxyalkanoate (PHA) copolymer in the plastid of Arabidopsis thaliana using an engineered 3-ketoacyl-acyl carrier protein synthase III (2009), Biomacromolecules, 10, 686-690.
[BRENDA reference 702601] BRENDA reference 702601 
[Lee 2009a] Lee, J.Y.; Jeong, K.W.; Lee, J.U.; Kang, D.I.; Kim, Y. Novel E. coli beta-ketoacyl-acyl carrier protein synthase III inhibitors as targeted antibiotics (2009), Bioorg. Med. Chem., 17, 1506-1513.
[Lee 2009b] Lee, J.Y.; Jeong, K.W.; Shin, S.; Lee, J.U.; Kim, Y. Antimicrobial natural products as beta-ketoacyl-acyl carrier protein synthase III inhibitors (2009), Bioorg. Med. Chem., 17, 5408-5413.
[Li 2009] Li, H.Q.; Shi, L.; Li, Q.S.; Liu, P.G.; Luo, Y.; Zhao, J.; Zhu, H.L. Synthesis of C(7) modified chrysin derivatives designing to inhibit beta-ketoacyl-acyl carrier protein synthase III (FabH) as antibiotics (2009), Bioorg. Med. Chem., 17, 6264-6269.
[Veyron-Churlet 2009] Veyron-Churlet, R.; Molle, V.; Taylor, R.C.; Brown, A.K.; Besra, G.S.; Zanella-Cleon, I.; Fuetterer, K.; Kremer, L. The Mycobacterium tuberculosis beta-ketoacyl-acyl carrier protein synthase III activity is inhibited by phosphorylation on a single threonine residue (2009), J. Biol. Chem., 284, 6414-6424.
[Lee 2009c] Lee, P.J.; Bhonsle, J.B.; Gaona, H.W.; Huddler, D.P.; Heady, T.N.; Kreishman-Deitrick, M.; Bhattacharjee, A.; McCalmont, W.F.; Gerena, L.; Lopez-Sanchez, M.; Roncal, N.E.; Hudson, T.H.; Johnson, J.D.; Prigge, S.T.; Waters, N.C. Targeting the fatty acid biosynthesis enzyme, beta-ketoacyl-acyl carrier protein synthase III (PfKASIII), in the identification of novel antimalarial agents (2009), J. Med. Chem., 52, 952-963.
[Al-Balas 2009] Al-Balas, Q.; Anthony, N.G.; Al-Jaidi, B.; Alnimr, A.; Abbott, G.; Brown, A.K.; Taylor, R.C.; Besra, G.S.; McHugh, T.D.; Gillespie, S.H.; Johnston, B.F.; Mackay, S.P.; Coxon, G.D. Identification of 2-aminothiazole-4-carboxylate derivatives active against Mycobacterium tuberculosis H37Rv and the beta-ketoacyl-ACP synthase mtFabH (2009), PLoS ONE, 4, e5617.
[Wen 2009] Wen, L.; Chmielowski, J.N.; Bohn, K.C.; Huang, J.K.; Timsina, Y.N.; Kodali, P.; Pathak, A.K. Functional expression of Francisella tularensis FabH and FabI, potential antibacterial targets (2009), Protein Expr. Purif., 65, 83-91.
[Pereira 2012] Pereira, J.H.; Goh, E.B.; Keasling, J.D.; Beller, H.R.; Adams, P.D. Structure of FabH and factors affecting the distribution of branched fatty acids in Micrococcus luteus (2012), Acta Crystallogr. Sect. D, 68, 1320-1328.
[Du 2010] Du, Y.; Gisselberg, J.E.; Johnson, J.D.; Lee, P.J.; Prigge, S.T.; Bachmann, B.O. Lactococcus lactis fabH, encoding beta-ketoacyl-acyl carrier protein synthase, can be functionally replaced by the Plasmodium falciparum congener (2010), Appl. Environ. Microbiol., 76, 3959-3966.
[Yang 2012] Yang, Y.S.; Zhang, F.; Gao, C.; Zhang, Y.B.; Wang, X.L.; Tang, J.F.; Sun, J.; Gong, H.B.; Zhu, H.L. Discovery and modification of sulfur-containing heterocyclic pyrazoline derivatives as potential novel class of beta-ketoacyl-acyl carrier protein synthase III (FabH) inhibitors (2012), Bioorg. Med. Chem. Lett., 22, 4619-4624.
[Li 2011a] Li, Z.L.; Li, Q.S.; Zhang, H.J.; Hu, Y.; Zhu, D.D.; Zhu, H.L. Design, synthesis and biological evaluation of urea derivatives from o-hydroxybenzylamines and phenylisocyanate as potential FabH inhibitors (2011), Bioorg. Med. Chem., 19, 4413-4420.
[Li 2011b] Li, H.Q.; Luo, Y.; Zhu, H.L. Discovery of vinylogous carbamates as a novel class of beta-ketoacyl-acyl carrier protein synthase III (FabH) inhibitors (2011), Bioorg. Med. Chem., 19, 4454-4459.
[Zhang 2011] Zhang, H.J.; Zhu, D.D.; Li, Z.L.; Sun, J.; Zhu, H.L. Synthesis, molecular modeling and biological evaluation of beta-ketoacyl-acyl carrier protein synthase III (FabH) as novel antibacterial agents (2011), Bioorg. Med. Chem., 19, 4513-4519.
[Li 2012] Li, Y.; Luo, Y.; Hu, Y.; Zhu, D.D.; Zhang, S.; Liu, Z.J.; Gong, H.B.; Zhu, H.L. Design, synthesis and antimicrobial activities of nitroimidazole derivatives containing 1,3,4-oxadiazole scaffold as FabH inhibitors (2012), Bioorg. Med. Chem., 20, 4316-4322.
[Mueller 2012] Mueller, A.P.; Nomura, C.T. Mutations to the active site of 3-ketoacyl-ACP synthase III (FabH) increase polyhydroxyalkanoate biosynthesis in transgenic Escherichia coli (2012), J. Biosci. Bioeng., 113, 300-306.
[Gonzalez-Mellado 2010] Gonzalez-Mellado, D.; von Wettstein-Knowles, P.; Garces, R.; Martinez-Force, E. The role of beta-ketoacyl-acyl carrier protein synthase III in the condensation steps of fatty acid biosynthesis in sunflower (2010), Planta, 231, 1277-1289.
[Cheng 2013] Cheng, K.; Xue, J.Y.; Zhu, H.L. Design, synthesis and antibacterial activity studies of thiazole derivatives as potent ecKAS III inhibitors (2013), Bioorg. Med. Chem. Lett., 23, 4235-4238.
[Song 2014] Song, X.; Yang, Y.; Zhao, J.; Chen, Y. Synthesis and antibacterial activity of cinnamaldehyde acylhydrazone with a 1,4-benzodioxan fragment as a novel class of potent beta-ketoacyl-acyl carrier protein synthase III (FabH) inhibitor (2014), Chem. Pharm. Bull., 62, 1110-1118.
[Li 2014] Li, J.R.; Li, D.D.; Wang, R.R.; Sun, J.; Dong, J.J.; Du, Q.R.; Fang, F.; Zhang, W.M.; Zhu, H.L. Design and synthesis of thiazole derivatives as potent FabH inhibitors with antibacterial activity (2014), Eur. J. Med. Chem., 75, 438-447.
[Misra 2013] Misra, N.; Patra, M.; Panda, P.; Sukla, L.; Mishra, B. Homology modeling and docking studies of FabH (beta-ketoacyl-ACP synthase III) enzyme involved in type II fatty acid biosynthesis of Chlorella variabilis: a potential algal feedstock for biofuel production (2013), J. Biomol. Struct. Dyn., 31, 241-257.
[Ramamoorthy 2013] Ramamoorthy, D.; Turos, E.; Guida, W.C. Identification of a new binding site in E. coli FabH using molecular dynamics simulations: validation by computational alanine mutagenesis and docking studies (2013), J. Chem. Inf. Model., 53, 1138-1156.
[Shamim 2015] Shamim, A.; Abbasi, S.W.; Azam, S.S. Structural and dynamical aspects of Streptococcus gordonii FabH through molecular docking and MD simulations (2015), J. Mol. Graph. Model., 60, 180-196.
[Kuo 2014] Kuo, J.; Khosla, C. The initiation ketosynthase (FabH) is the sole rate-limiting enzyme of the fatty acid synthase of Synechococcus sp. PCC 7002 (2014), Metab. Eng., 22, 53-59.
[Nanson 2015] Nanson, J.D.; Himiari, Z.; Swarbrick, C.M.; Forwood, J.K. Structural characterisation of the beta-ketoacyl-acyl carrier protein synthases, FabF and FabH, of Yersinia pestis (2015), Sci. Rep., 5, 14797.
[Abugrain 2017] Abugrain, M.E.; Brumsted, C.J.; Osborn, A.R.; Philmus, B.; Mahmud, T. A highly promiscuous beta-ketoacyl-ACP synthase (KAS) III-like protein is involved in pactamycin biosynthesis (2017), ACS Chem. Biol., 12, 362-366 .
[Meng 2018] Meng, Q.; Liang, H.; Gao, H. Roles of multiple KASIII homologues of Shewanella oneidensis in initiation of fatty acid synthesis and in cerulenin resistance (2018), Biochim. Biophys. Acta, 1863, 1153-1163 .
[Zhou 2017] Zhou, Y.; Yang, Y.S.; Song, X.D.; Lu, L.; Zhu, H.L. Study of Schiff-base-derived with dioxygenated rings and nitrogen heterocycle as potential beta-ketoacyl-acyl carrier protein synthase III (FabH) inhibitors (2017), Chem. Pharm. Bull., 65, 178-185 .
[Patil 2016] Patil, K.; Wakkar, L.; Undare, S.; Kolekar, G.; Deshmukh, M.; Choudhari, P.; Anbhule, P. Selective synthesis of 10,11-dihydrochromeno[4,3-b]chromene-6,8(7H,9H)-dione using copper oxide nanoparticles for potential inhibitors of beta-ketoacyl-[acyl-carrier-protein] synthase III of Mycobacterium tuberculosis (2016), Indian J. Chem., 55B, 1151-1159 .
[Zhang 2019] Zhang, D.; Zhang, F.; Liu, W. A KAS-III heterodimer in lipstatin biosynthesis nondecarboxylatively condenses C8 and C14 fatty acyl-CoA substrates by a variable mechanism during the establishment of a C22 aliphatic skeleton (2019), J. Am. Chem. Soc., 141, 3993-4001 .
[Cao 2016] Cao, W.; Ma, W.; Zhang, B.; Wang, X.; Chen, K.; Li, Y.; Ouyang, P. Improved pinocembrin production in Escherichia coli by engineering fatty acid synthesis (2016), J. Ind. Microbiol. Biotechnol., 43, 557-566 .
[Nofiani 2019] Nofiani, R.; Philmus, B.; Nindita, Y.; Mahmud, T. 3-Ketoacyl-ACP synthase (KAS) III homologues and their roles in natural product biosynthesis (2019), MedChemComm, 10, 1517-1530 .
[Lee 2018] Lee, W.C.; Jeong, M.C.; Lee, Y.; Kwak, C.; Lee, J.Y.; Kim, Y. Structure and substrate specificity of beta-ketoacyl-acyl carrier protein synthase III from Acinetobacter baumannii (2018), Mol. Microbiol., 108, 567-577 .
[Yu 2016] Yu, Y.; Ma, J.; Miao, X.; Wang, H. Biological function research of 3-ketoacyl ACP synthase III from different bacteria (2016), Prog. Biochem. Biophys., 43, 1004-1012 .